One subsystem of iIT341, a genome-scale metabolic model of Helicobacter pylori 26695: 5 reactions and 2 genes.

1. Methylenetetrahydrofolate dehydrogenase (NADP), EC 1.5.1.5
   5,10-Methylenetetrahydrofolate + NADP+ <-> 5,10-Methenyltetrahydrofolate + NADPH  (cytosol)
   Genes: HP0577

2. Methenyltetrahydrofolate cyclohydrolase, EC 3.5.4.9, 1.5.1.15
   H2O + 5,10-Methenyltetrahydrofolate <-> 10-Formyltetrahydrofolate + H+  (cytosol)
   Genes: HP0577

3. Formyltetrahydrofolate deformylase, EC 3.5.1.10
   10-Formyltetrahydrofolate + H2O -> Formate + H+ + 5,6,7,8-Tetrahydrofolate  (cytosol)
   Genes: HP1434

4. Formate-tetrahydrofolate ligase, EC 6.3.4.3
   ATP + Formate + 5,6,7,8-Tetrahydrofolate -> 10-Formyltetrahydrofolate + ADP + Phosphate  (cytosol)
   Genes: HP0577

5. 5,10-methylenetetrahydrofolate reductase (NADH), EC 1.5.1.20
   2 H+ + 5,10-Methylenetetrahydrofolate + NADH -> 5-Methyltetrahydrofolate + NAD+  (cytosol)

Subsystem: THF Metabolism